Enzyme class EC 1.14.19.-: Oxidoreductases > Acting on paired donors, with incorporation or reduction of molecular oxygen. The oxygen incorporated need not be derived from O2 > With oxidation of a pair of donors resulting in the reduction of molecular oxygen to two molecules of water

Members:

- EC 1.14.19.1: stearoyl-CoA 9-desaturase. octadecanoyl-CoA + 2 Fe(II)-[cytochrome b5] + O2 + 2 H(+) = (9Z)-octadecenoyl-CoA + 2 Fe(III)-[cytochrome b5] + 2 H2O
- EC 1.14.19.2: stearoyl-[acyl-carrier-protein] 9-desaturase. octadecanoyl-[ACP] + 2 reduced [2Fe-2S]-[ferredoxin] + O2 + 2 H(+) = (9Z)-octadecenoyl-[ACP] + 2 oxidized [2Fe-2S]-[ferredoxin] + 2 H2O
- EC 1.14.19.3: acyl-CoA 6-desaturase. (1) (9Z,12Z)-octadecadienoyl-CoA + 2 Fe(II)-[cytochrome b5] + O2 + 2 H(+) = (6Z,9Z,12Z)-octadecatrienoyl-CoA + 2 Fe(III)-[cytochrome b5] + 2 H2O. (2) (9Z,12Z,15Z)-octadecatrienoyl-CoA + 2 Fe(II)-[cytochrome b5] + O2 + 2 H(+) = (6Z,9Z,12Z,15Z)-octadecatetraenoyl-CoA + 2 Fe(III)-[cytochrome b5] + 2 H2O
- EC 1.14.19.4: acyl-lipid (11-3)-desaturase. (1) an (11Z,14Z)-icosadienoyl-containing glycerolipid + 2 Fe(II)-[cytochrome b5] + O2 + 2 H(+) = an (8Z,11Z,14Z)-icosatrienoyl-containing glycerolipid + 2 Fe(III)-[cytochrome b5] + 2 H2O. (2) an (11Z,14Z,17Z)-icosatrienoyl-containing glycerolipid + 2 Fe(II)-[cytochrome b5] + O2 + 2 H(+) = an (8Z,11Z,14Z,17Z)-eicosatetraenoyl-containing glycerolipid + 2 Fe(III)-[cytochrome b5] + 2 H2O
- EC 1.14.19.5: acyl-CoA 11-(Z)-desaturase. an 11,12-saturated fatty acyl-CoA + 2 Fe(II)-[cytochrome b5] + O2 + 2 H(+) = an (11Z)-Delta(11)-fatty acyl-CoA + 2 Fe(III)-[cytochrome b5] + 2 H2O
- EC 1.14.19.6: acyl-CoA (9+3)-desaturase. (1) (9Z)-octadecenoyl-CoA + 2 Fe(II)-[cytochrome b5] + O2 + 2 H(+) = (9Z,12Z)-octadecadienoyl-CoA + 2 Fe(III)-[cytochrome b5] + 2 H2O. (2) (9Z)-hexadecenoyl-CoA + 2 Fe(II)-[cytochrome b5] + O2 + 2 H(+) = (9Z,12Z)-hexadecadienoyl-CoA + 2 Fe(III)-[cytochrome b5] + 2 H2O
- EC 1.14.19.7: Transferred entry: 1.11.1.23 ((S)-2-hydroxypropylphosphonic acid epoxidase)
- EC 1.14.19.8: pentalenolactone synthase. pentalenolactone F + 2 reduced [2Fe-2S]-[ferredoxin] + O2 + 2 H(+) = pentalenolactone + 2 oxidized [2Fe-2S]-[ferredoxin] + 2 H2O
- EC 1.14.19.9: tryptophan 7-halogenase. L-tryptophan + FADH2 + chloride + O2 = 7-chloro-L-tryptophan + FAD + 2 H2O
- EC 1.14.19.10: icosanoyl-CoA 5-desaturase. eicosanoyl-CoA + 2 Fe(II)-[cytochrome b5] + O2 + 2 H(+) = (5Z)-eicosenoyl-CoA + 2 Fe(III)-[cytochrome b5] + 2 H2O
- EC 1.14.19.11: acyl-[acyl-carrier-protein] 4-desaturase. hexadecanoyl-[ACP] + 2 reduced [2Fe-2S]-[ferredoxin] + O2 + 2 H(+) = (4Z)-hexadecenoyl-[ACP] + 2 oxidized [2Fe-2S]-[ferredoxin] + 2 H2O
- EC 1.14.19.12: acyl-lipid omega-(9-4) desaturase. (1) a (9Z,12Z)-octadecadienoyl-containing glycerolipid + 2 Fe(II)-[cytochrome b5] + O2 + 2 H(+) = a (5Z,9Z,12Z)-octadecatrienoyl-containing glycerolipid + 2 Fe(III)-[cytochrome b5] + 2 H2O. (2) (9Z,12Z,15Z)-octadecatrienoyl-containing glycerolipid + 2 Fe(II)-[cytochrome b5] + O2 + 2 H(+) = a (5Z,9Z,12Z,15Z)-octadecatetraenoyl-containing glycerolipid + 2 Fe(III)-[cytochrome b5] + 2 H2O
- EC 1.14.19.13: acyl-CoA 15-desaturase. (9Z,12Z)-hexadecadienoyl-CoA + AH2 + O2 = (9Z,12Z,15Z)-hexadecatrienoyl-CoA + A + 2 H2O
- EC 1.14.19.14: linoleoyl-lipid Delta(9) conjugase. a (9Z,12Z)-octadecadienoyl-containing glycerolipid + AH2 + O2 = a (8E,10E,12Z)-octadecatrienoyl-containing glycerolipid + A + 2 H2O
- EC 1.14.19.15: (11Z)-hexadec-11-enoyl-CoA conjugase. (11Z)-hexadecenoyl-CoA + AH2 + O2 = (10E,12Z)-hexadecadienoyl-CoA + A + 2 H2O
- EC 1.14.19.16: linoleoyl-lipid Delta(12) conjugase (11E,13Z-forming). a (9Z,12Z)-octadecadienoyl-containing glycerolipid + 2 Fe(II)-[cytochrome b5] + O2 + 2 H(+) = a (9Z,11E,13Z)-octadeca-9,11,13-trienoyl-containing glycerolipid + 2 Fe(III)-[cytochrome b5] + 2 H2O
- EC 1.14.19.17: sphingolipid 4-desaturase. an N-acylsphinganine + 2 Fe(II)-[cytochrome b5] + O2 + 2 H(+) = an N-acylsphing-4-enine + 2 Fe(III)-[cytochrome b5] + 2 H2O
- EC 1.14.19.18: sphingolipid 8-(E)-desaturase. an N-acylsphing-4-enine + 2 Fe(II)-[cytochrome b5] + O2 + 2 H(+) = a (4E,8E)-4-sphinga-4,8-dienine ceramide + 2 Fe(III)-[cytochrome b5] + 2 H2O
- EC 1.14.19.19: sphingolipid 10-desaturase. a (4E,8E)-4-sphinga-4,8-dienine ceramide + 2 Fe(II)-[cytochrome b5] + O2 + 2 H(+) = an N-acyl-(4E,8E,10E)-sphingatrienine + 2 Fe(III)-[cytochrome b5] + 2 H2O
- EC 1.14.19.20: Delta(7)-sterol 5(6)-desaturase. a Delta(7)-sterol + 2 Fe(II)-[cytochrome b5] + O2 + 2 H(+) = a Delta(5),Delta(7)-sterol + 2 Fe(III)-[cytochrome b5] + 2 H2O
- EC 1.14.19.21: cholesterol 7-desaturase. (1) cholesterol + NADPH + O2 + H(+) = 7-dehydrocholesterol + NADP(+) + 2 H2O. (2) cholesterol + NADH + O2 + H(+) = 7-dehydrocholesterol + NAD(+) + 2 H2O
- EC 1.14.19.22: acyl-lipid omega-6 desaturase (cytochrome b5). a (9Z)-octadecenoyl-containing glycerolipid + 2 Fe(II)-[cytochrome b5] + O2 + 2 H(+) = a (9Z,12Z)-octadecadienoyl-containing glycerolipid + 2 Fe(III)-[cytochrome b5] + 2 H2O
- EC 1.14.19.23: acyl-lipid (n+3)-(Z)-desaturase (ferredoxin). a (9Z)-octadecenoyl-containing glycerolipid + 2 reduced [2Fe-2S]-[ferredoxin] + O2 + 2 H(+) = a (9Z,12Z)-octadecadienoyl-containing glycerolipid + 2 oxidized [2Fe-2S]-[ferredoxin] + 2 H2O
- EC 1.14.19.24: acyl-CoA 11-(E)-desaturase. an 11,12-saturated fatty acyl-CoA + 2 Fe(II)-[cytochrome b5] + O2 + 2 H(+) = an (11E)-Delta(11)-fatty acyl-CoA + 2 Fe(III)-[cytochrome b5] + 2 H2O
- EC 1.14.19.25: acyl-lipid omega-3 desaturase (cytochrome b5). a (9Z,12Z)-octadecadienoyl-containing glycerolipid + 2 Fe(II)-[cytochrome b5] + O2 + 2 H(+) = (9Z,12Z,15Z)-octadecatrienoyl-containing glycerolipid + 2 Fe(III)-[cytochrome b5] + 2 H2O
- EC 1.14.19.26: acyl-[acyl-carrier-protein] 6-desaturase. hexadecanoyl-[ACP] + 2 reduced [2Fe-2S]-[ferredoxin] + O2 + 2 H(+) = (6Z)-hexadecenoyl-[ACP] + 2 oxidized [2Fe-2S]-[ferredoxin] + 2 H2O
- EC 1.14.19.27: sn-2 palmitoyl-lipid 9-desaturase. a 1-acyl-2-hexadecanoyl-glycerolipid + 2 reduced [2Fe-2S]-[ferredoxin] + O2 + 2 H(+) = a 1-acyl-2-[(9Z)-hexadecenoyl]-glycerolipid + 2 oxidized [2Fe-2S]-[ferredoxin] + 2 H2O
- EC 1.14.19.28: sn-1 stearoyl-lipid 9-desaturase. a 1-octadecanoyl 2-acyl-glycerolipid + 2 reduced [2Fe-2S]-[ferredoxin] + O2 + 2 H(+) = a 1-[(9Z)-octadecenoyl]-2-acyl-glycerolipid + 2 oxidized [2Fe-2S]-[ferredoxin] + 2 H2O
- EC 1.14.19.29: sphingolipid 8-(E/Z)-desaturase. (1) an N-acyl-(4R)-4-hydroxysphinganine + 2 Fe(II)-[cytochrome b5] + O2 + 2 H(+) = a (4R,8E)-4-hydroxysphingenine ceramide + 2 Fe(III)-[cytochrome b5] + 2 H2O. (2) an N-acyl-(4R)-4-hydroxysphinganine + 2 Fe(II)-[cytochrome b5] + O2 + 2 H(+) = a (4R,8Z)-4-hydroxysphing-8-enine ceramide + 2 Fe(III)-[cytochrome b5] + 2 H2O
- EC 1.14.19.30: acyl-lipid (8-3)-desaturase. (1) an (8Z,11Z,14Z)-icosatrienoyl-containing glycerolipid + 2 Fe(II)-[cytochrome b5] + O2 + 2 H(+) = (5Z,8Z,11Z,14Z)-eicosatetraenoyl-containing glycerolipid + 2 Fe(III)-[cytochrome b5] + 2 H2O. (2) an (8Z,11Z,14Z,17Z)-eicosatetraenoyl-containing glycerolipid + 2 Fe(II)-[cytochrome b5] + O2 + 2 H(+) = a (5Z,8Z,11Z,14Z,17Z)-eicosapentaenoyl-containing glycerolipid + 2 Fe(III)-[cytochrome b5] + 2 H2O
- EC 1.14.19.31: acyl-lipid (7-3)-desaturase. (1) a (7Z,10Z,13Z,16Z,19Z)-docosapentaenoyl-containing glycerolipid + 2 Fe(II)-[cytochrome b5] + O2 + 2 H(+) = a (4Z,7Z,10Z,13Z,16Z,19Z)-docosahexaenoyl-containing glycerolipid + 2 Fe(III)-[cytochrome b5] + 2 H2O. (2) a (7Z,10Z,13Z,16Z)-docosatetraenoyl-containing glycerolipid + 2 Fe(II)-[cytochrome b5] + O2 + 2 H(+) = a (4Z,7Z,10Z,13Z,16Z)-docosapentaenoyl-containing glycerolipid + 2 Fe(III)-[cytochrome b5] + 2 H2O
- EC 1.14.19.32: palmitoyl-CoA 14-(E/Z)-desaturase. (1) hexadecanoyl-CoA + 2 Fe(II)-[cytochrome b5] + O2 + 2 H(+) = (14E)-hexadecenoyl-CoA + 2 Fe(III)-[cytochrome b5] + 2 H2O. (2) hexadecanoyl-CoA + 2 Fe(II)-[cytochrome b5] + O2 + 2 H(+) = (14Z)-hexadecenoyl-CoA + 2 Fe(III)-[cytochrome b5] + 2 H2O
- EC 1.14.19.33: Delta(12) acyl-lipid conjugase (11E,13E-forming). (1) a (9Z,12Z)-octadecadienoyl-containing glycerolipid + 2 Fe(II)-[cytochrome b5] + O2 + 2 H(+) = a (9Z,11E,13E)-octadecatrienoyl-containing glycerolipid + 2 Fe(III)-[cytochrome b5] + 2 H2O. (2) (9Z,12Z,15Z)-octadecatrienoyl-containing glycerolipid + 2 Fe(II)-[cytochrome b5] + O2 + 2 H(+) = a (9Z,11E,13E,15Z)-octadecatetraenoyl-containing glycerolipid + 2 Fe(III)-[cytochrome b5] + 2 H2O
- EC 1.14.19.34: acyl-lipid (9+3)-(E)-desaturase. (1) a (9Z)-octadecenoyl-containing glycerolipid + 2 Fe(II)-[cytochrome b5] + O2 + 2 H(+) = a (9Z,12E)-octadecadienoyl-containing glycerolipid + 2 Fe(III)-[cytochrome b5] + 2 H2O. (2) a (9Z)-hexadecenoyl-containing glycerolipid + 2 Fe(II)-[cytochrome b5] + O2 + 2 H(+) = a (9Z,12E)-hexadecadienoyl-containing glycerolipid + 2 Fe(III)-[cytochrome b5] + 2 H2O
- EC 1.14.19.35: sn-2 acyl-lipid omega-3 desaturase (ferredoxin). (1) a (7Z,10Z)-hexadecadienoyl-containing glycerolipid + 2 reduced [2Fe-2S]-[ferredoxin] + O2 + 2 H(+) = a (7Z,10Z,13Z)-hexadecatrienoyl-containing glycerolipid + 2 oxidized [2Fe-2S]-[ferredoxin] + 2 H2O. (2) a (9Z,12Z)-octadecadienoyl-containing glycerolipid + 2 reduced [2Fe-2S]-[ferredoxin] + O2 + 2 H(+) = (9Z,12Z,15Z)-octadecatrienoyl-containing glycerolipid + 2 oxidized [2Fe-2S]-[ferredoxin] + 2 H2O
- EC 1.14.19.36: sn-1 acyl-lipid omega-3 desaturase (ferredoxin). (1) a 1-[(6Z,9Z,12Z)-octadectrienoyl]-2-acyl-glycerolipid + 2 reduced [2Fe-2S]-[ferredoxin] + O2 + 2 H(+) = a 1-[(6Z,9Z,12Z,15Z)-octadectetraenoyl]-2-acyl-glycerolipid + 2 oxidized [2Fe-2S]-[ferredoxin] + 2 H2O. (2) a 1-[(9Z,12Z)-octadecdienoyl]-2-acyl-glycerolipid + 2 reduced [2Fe-2S]-[ferredoxin] + O2 + 2 H(+) = a 1-[(9Z,12Z,15Z)-octadectrienoyl]-2-acyl-glycerolipid + 2 oxidized [2Fe-2S]-[ferredoxin] + 2 H2O
- EC 1.14.19.37: acyl-CoA 5-desaturase. (1) (11Z,14Z)-eicosadienoyl-CoA + AH2 + O2 = (5Z,11Z,14Z)-eicosatrienoyl-CoA + A + 2 H2O. (2) (11Z,14Z,17Z)-eicosatrienoyl-CoA + AH2 + O2 = (5Z,11Z,14Z,17Z)-eicosatetraenoyl-CoA + A + 2 H2O
- EC 1.14.19.38: acyl-lipid Delta(6)-acetylenase. (1) (6Z,9Z,12Z)-octadecatrienoyl-containing glycerolipid + 2 Fe(II)-[cytochrome b5] + O2 + 2 H(+) = a (9Z,12Z)-octadeca-9,12-dien-6-ynoyl-containing glycerolipid + 2 Fe(III)-[cytochrome b5] + 2 H2O. (2) (6Z,9Z,12Z,15Z)-octadecatetraenoyl-containing glycerolipid + 2 Fe(II)-[cytochrome b5] + O2 + 2 H(+) = a (9Z,12Z,15Z)-octadeca-9,12,15-trien-6-ynoyl-containing glycerolipid + 2 Fe(III)-[cytochrome b5] + 2 H2O
- EC 1.14.19.39: acyl-lipid Delta(12)-acetylenase. a (9Z,12Z)-octadecadienoyl-containing glycerolipid + 2 Fe(II)-[cytochrome b5] + O2 + 2 H(+) = a (9Z)-octadec-9-en-12-ynoyl-containing glycerolipid + 2 Fe(III)-[cytochrome b5] + 2 H2O
- EC 1.14.19.40: hex-5-enoyl-[acyl-carrier protein] acetylenase. 5-hexenoyl-[ACP] + 2 reduced [2Fe-2S]-[ferredoxin] + O2 + 2 H(+) = 5-hexynoyl-[ACP] + 2 oxidized [2Fe-2S]-[ferredoxin] + 2 H2O
- EC 1.14.19.41: sterol 22-desaturase. 5-dehydroepisterol + NADPH + O2 + H(+) = ergosta-5,7,22,24(28)-tetraen-3beta-ol + NADP(+) + 2 H2O
- EC 1.14.19.42: palmitoyl-[glycerolipid] 7-desaturase. a 1-acyl-2-hexadecanoyl-glycerolipid + 2 reduced [2Fe-2S]-[ferredoxin] + O2 + 2 H(+) = a 1-acyl-2-[(7Z)-hexadecenoyl]-glycerolipid + 2 oxidized [2Fe-2S]-[ferredoxin] + 2 H2O
- EC 1.14.19.43: palmitoyl-[glycerolipid] 3-(E)-desaturase. a 1-acyl-2-hexadecanoyl-glycerolipid + 2 reduced [2Fe-2S]-[ferredoxin] + O2 + 2 H(+) = a 1-acyl-2-[(3E)-hexadec-3-enoyl]-glycerolipid + 2 oxidized [2Fe-2S]-[ferredoxin] + 2 H2O
- EC 1.14.19.44: acyl-CoA (8-3)-desaturase. (1) (8Z,11Z,14Z)-eicosatrienoyl-CoA + 2 Fe(II)-[cytochrome b5] + O2 + 2 H(+) = (5Z,8Z,11Z,14Z)-eicosatetraenoyl-CoA + 2 Fe(III)-[cytochrome b5] + 2 H2O. (2) (8Z,11Z,14Z,17Z)-eicosatetraenoyl-CoA + 2 Fe(II)-[cytochrome b5] + O2 + 2 H(+) = (5Z,8Z,11Z,14Z,17Z)-eicosapentaenoyl-CoA + 2 Fe(III)-[cytochrome b5] + 2 H2O
- EC 1.14.19.45: sn-1 oleoyl-lipid 12-desaturase. a 1-[(9Z)-octadecenoyl]-2-acyl-glycerolipid + 2 reduced [2Fe-2S]-[ferredoxin] + O2 + 2 H(+) = a 1-[(9Z,12Z)-octadecdienoyl]-2-acyl-glycerolipid + 2 oxidized [2Fe-2S]-[ferredoxin] + 2 H2O
- EC 1.14.19.46: sn-1 linoleoyl-lipid 6-desaturase. a 1-[(9Z,12Z)-octadecdienoyl]-2-acyl-glycerolipid + 2 reduced [2Fe-2S]-[ferredoxin] + O2 + 2 H(+) = a 1-[(6Z,9Z,12Z)-octadectrienoyl]-2-acyl-glycerolipid + 2 oxidized [2Fe-2S]-[ferredoxin] + 2 H2O
- EC 1.14.19.47: acyl-lipid (9-3)-desaturase. (1) (9Z,12Z,15Z)-octadecatrienoyl-containing glycerolipid + 2 Fe(II)-[cytochrome b5] + O2 + 2 H(+) = (6Z,9Z,12Z,15Z)-octadecatetraenoyl-containing glycerolipid + 2 Fe(III)-[cytochrome b5] + 2 H2O. (2) a (9Z,12Z)-octadecadienoyl-containing glycerolipid + 2 Fe(II)-[cytochrome b5] + O2 + 2 H(+) = (6Z,9Z,12Z)-octadecatrienoyl-containing glycerolipid + 2 Fe(III)-[cytochrome b5] + 2 H2O
- EC 1.14.19.48: tert-amyl alcohol desaturase. 2-methylbutan-2-ol + NADPH + O2 + H(+) = 3-hydroxy-3-methylbut-1-ene + NADP(+) + 2 H2O
- EC 1.14.19.49: tetracycline 7-halogenase. tetracycline + FADH2 + chloride + O2 = 7-chlorotetracycline + FAD + 2 H2O + H(+)
- EC 1.14.19.50: noroxomaritidine synthase. (1) 4'-O-methylnorbelladine + reduced [NADPH--hemoprotein reductase] + O2 = (10bS,4aR)-noroxomaritidine + oxidized [NADPH--hemoprotein reductase] + 2 H2O + H(+). (2) 4'-O-methylnorbelladine + reduced [NADPH--hemoprotein reductase] + O2 = (10bR,4aS)-noroxomaritidine + oxidized [NADPH--hemoprotein reductase] + 2 H2O + H(+)
- EC 1.14.19.51: (S)-corytuberine synthase. (S)-reticuline + reduced [NADPH--hemoprotein reductase] + O2 = (S)-corytuberine + oxidized [NADPH--hemoprotein reductase] + 2 H2O + 2 H(+)
- EC 1.14.19.52: camalexin synthase. 2-(L-cystein-S-yl)-2-(1H-indol-3-yl)-acetonitrile + 2 reduced [NADPH--hemoprotein reductase] + 2 O2 = camalexin + hydrogen cyanide + 2 oxidized [NADPH--hemoprotein reductase] + CO2 + 4 H2O + 2 H(+)
- EC 1.14.19.53: all-trans-retinol 3,4-desaturase. all-trans-retinol + 2 reduced [adrenodoxin] + O2 + 2 H(+) = all-trans-3,4-didehydroretinol + 2 oxidized [adrenodoxin] + 2 H2O
- EC 1.14.19.54: 1,2-dehydroreticuline synthase. (S)-reticuline + reduced [NADPH--hemoprotein reductase] + O2 = 1,2-dehydroreticuline + oxidized [NADPH--hemoprotein reductase] + 2 H2O + H(+)
- EC 1.14.19.55: 4-hydroxybenzoate brominase (decarboxylating). (1) 2 bromide + 4-hydroxybenzoate + 2 NADPH + 2 O2 + 5 H(+) = 2,4-dibromophenol + CO2 + 2 NADP(+) + 4 H2O. (2) 3,4-dihydroxybenzoate + 2 bromide + 2 NADPH + 2 O2 + 5 H(+) = 3,5-dibromobenzene-1,2-diol + CO2 + 2 NADP(+) + 4 H2O
- EC 1.14.19.56: 1H-pyrrole-2-carbonyl-[peptidyl-carrier protein] chlorinase. (1H-pyrrole-2-carbonyl)-[peptidyl-carrier protein] + 2 FADH2 + 2 chloride + 2 O2 = (4,5-dichloro-1H-pyrrole-2-carbonyl)-[peptidyl-carrier protein] + 2 FAD + 4 H2O
- EC 1.14.19.57: 1H-pyrrole-2-carbonyl-[peptidyl-carrier protein] brominase. (1H-pyrrole-2-carbonyl)-[peptidyl-carrier protein] + 3 bromide + 3 FADH2 + 3 O2 = (3,4,5-tribromo-1H-pyrrole-2-carbonyl)-[peptidyl-carrier protein] + 3 FAD + 6 H2O
- EC 1.14.19.58: tryptophan 5-halogenase. L-tryptophan + FADH2 + chloride + O2 = 5-chloro-L-tryptophan + FAD + 2 H2O
- EC 1.14.19.59: tryptophan 6-halogenase. (1) L-tryptophan + FADH2 + chloride + O2 = 6-chloro-L-tryptophan + FAD + 2 H2O. (2) D-tryptophan + FADH2 + chloride + O2 = 6-chloro-D-tryptophan + FAD + 2 H2O
- EC 1.14.19.60: 7-chloro-L-tryptophan 6-halogenase. 7-chloro-L-tryptophan + FADH2 + chloride + O2 = 6,7-dichloro-L-tryptophan + FAD + 2 H2O
- EC 1.14.19.61: dihydrorhizobitoxine desaturase. dihydrorhizobitoxine + 2 reduced [2Fe-2S]-[ferredoxin] + O2 + 2 H(+) = rhizobitoxine + 2 oxidized [2Fe-2S]-[ferredoxin] + 2 H2O
- EC 1.14.19.62: secologanin synthase. loganin + reduced [NADPH--hemoprotein reductase] + O2 = secologanin + oxidized [NADPH--hemoprotein reductase] + 2 H2O + H(+)
- EC 1.14.19.63: pseudobaptigenin synthase. (1) calycosin + reduced [NADPH--hemoprotein reductase] + O2 = pseudobaptigenin + oxidized [NADPH--hemoprotein reductase] + 2 H2O + H(+). (2) pratensein + reduced [NADPH--hemoprotein reductase] + O2 = 5-hydroxypseudobaptigenin + oxidized [NADPH--hemoprotein reductase] + 2 H2O + H(+)
- EC 1.14.19.64: (S)-stylopine synthase. (S)-cheilanthifoline + reduced [NADPH--hemoprotein reductase] + O2 = (S)-stylopine + oxidized [NADPH--hemoprotein reductase] + 2 H2O + H(+)
- EC 1.14.19.65: (S)-cheilanthifoline synthase. (S)-scoulerine + reduced [NADPH--hemoprotein reductase] + O2 = (S)-cheilanthifoline + oxidized [NADPH--hemoprotein reductase] + 2 H2O + H(+)
- EC 1.14.19.66: berbamunine synthase. (R)-N-methylcoclaurine + (S)-N-methylcoclaurine + reduced [NADPH--hemoprotein reductase] + O2 = berbamunine + oxidized [NADPH--hemoprotein reductase] + 2 H2O + H(+)
- EC 1.14.19.67: salutaridine synthase. (R)-reticuline + reduced [NADPH--hemoprotein reductase] + O2 = salutaridine + oxidized [NADPH--hemoprotein reductase] + 2 H2O + H(+)
- EC 1.14.19.68: (S)-canadine synthase. (S)-tetrahydrocolumbamine + reduced [NADPH--hemoprotein reductase] + O2 = (S)-canadine + oxidized [NADPH--hemoprotein reductase] + 2 H2O + H(+)
- EC 1.14.19.69: biflaviolin synthase. (1) 2 flaviolin + 2 reduced [2Fe-2S]-[ferredoxin] + O2 + H(+) = 3,3'-biflaviolin + 2 oxidized [2Fe-2S]-[ferredoxin] + 2 H2O. (2) 2 flaviolin + 2 reduced [2Fe-2S]-[ferredoxin] + O2 + H(+) = 3,8'-biflaviolin + 2 oxidized [2Fe-2S]-[ferredoxin] + 2 H2O
- EC 1.14.19.70: mycocyclosin synthase. cyclo(L-tyrosyl-L-tyrosyl) + 2 reduced [2Fe-2S]-[ferredoxin] + O2 + 2 H(+) = mycoclysin + 2 oxidized [2Fe-2S]-[ferredoxin] + 2 H2O
- EC 1.14.19.71: fumitremorgin C synthase. tryprostatin A + reduced [NADPH--hemoprotein reductase] + O2 = fumitremorgin C + oxidized [NADPH--hemoprotein reductase] + 2 H2O + H(+)
- EC 1.14.19.72: (-)-pluviatolide synthase. (-)-matairesinol + reduced [NADPH--hemoprotein reductase] + O2 = (-)-pluviatolide + oxidized [NADPH--hemoprotein reductase] + 2 H2O + H(+)
- EC 1.14.19.73: (S)-nandinine synthase. (S)-scoulerine + reduced [NADPH--hemoprotein reductase] + O2 = (S)-nandinine + oxidized [NADPH--hemoprotein reductase] + 2 H2O + H(+)
- EC 1.14.19.74: (+)-piperitol/(+)-sesamin synthase. (1) (+)-pinoresinol + reduced [NADPH--hemoprotein reductase] + O2 = (+)-piperitol + oxidized [NADPH--hemoprotein reductase] + 2 H2O + H(+). (2) (+)-piperitol + reduced [NADPH--hemoprotein reductase] + O2 = (+)-sesamin + oxidized [NADPH--hemoprotein reductase] + 2 H2O + H(+)
- EC 1.14.19.75: very-long-chain acyl-lipid omega-9 desaturase. (1) a 1-hexacosanoyl-2-acyl-phosphoglycerolipid + 2 Fe(II)-[cytochrome b5] + O2 + 2 H(+) = a 1-[(17Z)-hexacos-17-enoyl]-2-acyl-phosphoglycerolipid + 2 Fe(III)-[cytochrome b5] + 2 H2O. (2) a 1-tetracosanoyl-2-acyl-phosphoglycerolipid + 2 Fe(II)-[cytochrome b5] + O2 + 2 H(+) = a 1-[(15Z)-tetracos-15-enoyl]-2-acyl-phosphoglycerolipid + 2 Fe(III)-[cytochrome b5] + 2 H2O
- EC 1.14.19.76: flavone synthase II. a flavanone + reduced [NADPH--hemoprotein reductase] + O2 = a flavone + oxidized [NADPH--hemoprotein reductase] + 2 H2O + H(+)
- EC 1.14.19.77: plasmanylethanolamine desaturase. a 1-(1,2-saturated alkyl)-2-acyl-sn-glycero-3-phosphoethanolamine + 2 Fe(II)-[cytochrome b5] + O2 + 2 H(+) = a 1-O-(1Z-alkenyl)-2-acyl-sn-glycero-3-phosphoethanolamine + 2 Fe(III)-[cytochrome b5] + 2 H2O
- EC 1.14.19.78: decanoyl-[acyl-carrier protein] acetylenase. decanoyl-[ACP] + 4 reduced [2Fe-2S]-[ferredoxin] + 2 O2 + 4 H(+) = dec-9-ynoyl-[ACP] + 4 oxidized [2Fe-2S]-[ferredoxin] + 4 H2O
- EC 1.14.19.79: 3beta,22alpha-dihydroxysteroid 3-dehydrogenase. (1) (22S)-22-hydroxycampesterol + reduced [NADPH--hemoprotein reductase] + O2 = (22S)-22-hydroxycampest-4-en-3-one + oxidized [NADPH--hemoprotein reductase] + 2 H2O + H(+). (2) 6-deoxoteasterone + reduced [NADPH--hemoprotein reductase] + O2 = 3-dehydro-6-deoxoteasterone + oxidized [NADPH--hemoprotein reductase] + 2 H2O + H(+)
- EC 1.14.19.80: (19E)-geissoschizine oxidase. (19E)-geissoschizine + reduced [NADPH--hemoprotein reductase] + O2 = akuammicine + formate + oxidized [NADPH--hemoprotein reductase] + H2O + H(+)
- EC 1.14.19.81: polyneuridine aldehyde synthase. (19E)-geissoschizine + reduced [NADPH--hemoprotein reductase] + O2 = polyneuridine aldehyde + oxidized [NADPH--hemoprotein reductase] + 2 H2O + H(+)
- EC 1.14.19.82: tryptophan 5-brominase (NADPH). bromide + L-tryptophan + NADPH + O2 + 2 H(+) = 5-bromo-L-tryptophan + NADP(+) + 2 H2O
- EC 1.14.19.n1: Transferred entry: 1.14.19.4 (acyl-lipid (11-3)-desaturase)
- EC 1.14.19.n2: Transferred entry: 1.14.19.5 (acyl-CoA 11-(Z)-desaturase)
- EC 1.14.19.n3: Transferred entry: 1.14.19.6 (acyl-CoA (9+3)-desaturase)
- EC 1.14.19.n4: stearoyl-CoA 9-desaturase (NADPH). octadecanoyl-CoA + NADPH + O2 + H(+) = (9Z)-octadecenoyl-CoA + NADP(+) + 2 H2O
- EC 1.14.19.n5: versicolorin B desaturase. versicolorin B + NADPH + O2 + H(+) = versicolorin A + NADP(+) + 2 H2O
